DHX58: innate immunity interactions
Curated in InnateDB. Organism: Homo sapiens.

- APP physically associates with DHX58 (LGP2) (physical association). protein array, PMID 21832049